H2S and O2 interactions predicted at the host–microbiome interface in colon
Power and poison: The intersections of H2S and O2 metabolism. Joseph Brake, et al. J Biol Chem. 2025 Dec;301(12). PMC12661444, F4

H2S and O2 interactions predicted at the host–microbiome interface in colon.Left, H2S concentrations that do not exceed SQOR oxidation capacity support the metabolism of microbiome-derived butyrate by ACADS in the fatty acid oxidation pathway, consuming O2 and yielding ATP. SQOR activity, which is preferentially localized at crypt apices, helps create a butyrate gradient down the crypt length and shields the lumen from O2, originating in the vascular lamina propria, and protects intestinal stem cells (ISCs) from butyrate. Right, predicted consequences of high H2S exposure in gut, which outstrips the oxidation capacity of SQOR. Inhibition of complex IV (by H2S) and ACADS (by SQOR-dependent CoA persulfide synthesis) leads to a buildup of butyrate and O2, diminishing the butyrate gradient and oxygenating the lumen. These changes promote luminal expansion of dysbiotic facultative anaerobes, leading to the loss of microbiome diversity and impair ISC differentiation via butyrate-mediated HDAC inhibition. ACADS, acyl-CoA dehydrogenase; CoA, coenzyme A; HDAC, histone deacetylase; H2S, hydrogen sulfide; O2, oxygen; SQOR, sulfide quinone oxidoreductase
